A drug

Properties:
  Formula: C15H25N3O. HCl
  Exact mass: 299.1764
  Mol weight: 299.84

Efficacy:
  Antiarrhythmic, Cardiac depressant, Sodium channel blocker

Targets:
  SCN1A
  SCN2A
  SCN3A
  SCN4A
  SCN5A
  SCN8A
  SCN9A
  SCN10A
  SCN11A

The drug described above: Recainam hydrochloride (USAN)
KEGG drug D05708
Also called: Vanorm (TN)

Classification:
  Target-based classification of drugs > Ion channels > Voltage-gated ion channels > Sodium channels > SCN1A
  Target-based classification of drugs > Ion channels > Voltage-gated ion channels > Sodium channels > SCN2A
  Target-based classification of drugs > Ion channels > Voltage-gated ion channels > Sodium channels > SCN3A
  Target-based classification of drugs > Ion channels > Voltage-gated ion channels > Sodium channels > SCN4A
  Target-based classification of drugs > Ion channels > Voltage-gated ion channels > Sodium channels > SCN5A
  Target-based classification of drugs > Ion channels > Voltage-gated ion channels > Sodium channels > SCN8A
  Target-based classification of drugs > Ion channels > Voltage-gated ion channels > Sodium channels > SCN9A
  Target-based classification of drugs > Ion channels > Voltage-gated ion channels > Sodium channels > SCN10A
  Target-based classification of drugs > Ion channels > Voltage-gated ion channels > Sodium channels > SCN11A

Comment:
  Chemical structure group: DG01421

Cross-references:
  CAS: 74752-07-1
  PubChem: 47207369
  LigandBox: D05708
